Mir880 (MGI:MGI:3718571)
Organism: Mus musculus
Type: Gene Ontology causal activity model

Annotated activities:
- Mir880 acts causally upstream of or within female sex differentiation [PMID 23946534]